Reaction: (4S)-limonene + Reduced flavin + O2 = Flavin + (4S)-perillyl alcohol + H2O
Not balanced or not checked.
Compounds:
- (4S)-limonene (MNXM1372148; chebi:15383), C10H16, charge 0, SMILES C=C(C)[C@@H]1CC=C(C)CC1
- Reduced flavin (MNXM728242; seedM:cpd21035), C12H11N4O2*, charge 0, SMILES [*]N1C2=CC(C)=C(C)C=C2NC2C(=O)NC(=O)N=C21
- O2 (MNXM735438; chebi:15379), O2, charge 0, SMILES O=O
- Flavin (MNXM729101; seedM:cpd11630), C12H9N4O2*, charge 0, SMILES [*]N1C2=CC(C)=C(C)C=C2N=C2C(=O)NC(=O)N=C21
- (4S)-perillyl alcohol (MNXM731537; chebi:10782), C10H16O, charge 0, SMILES C=C(C)[C@@H]1CC=C(CO)CC1
- H2O (WATER; mnx:WATER), H2O, charge 0, SMILES [H]O[H]

The same reaction in each source database:
- ModelSEED: O2 + Limonene + Reduced flavin = H2O + H+ + Perillyl alcohol + Flavin

Names: (S)-limonene 7-monooxygenase
EC numbers: 1.14.14.52 ((S)-limonene 7-monooxygenase)
Source identifiers: ModelSEED rxn45388
MetaNetX MNXR186277
